Biosynthesis of wortmanamide A, wortmanamide B in Talaromyces wortmannii

Organism: Talaromyces wortmannii (NCBI taxon 28567)
Biosynthetic class: NRPS, Type I; PKS
Locus: MH399766.1
Annotation: completeness unknown, quality questionable.

Compounds
- wortmanamide A
- wortmanamide B

Genes, in cluster order
- QBC19709.1 (348 aa, - strand): TwmA
- QBC19710.1 (2979 aa, - strand): TwmB. predicted role: biosynthetic; domain order PKS_KS(Iterative-KS) - PKS_AT - PKS_DH - PKS_KR - PKS_PP - Condensation_LCL
- QBC19711.1 (363 aa, + strand): TwmC
- QBC19712.1 (512 aa, + strand): TwmD. predicted role: biosynthetic, additional; domains p450
- QBC19713.1 (368 aa, + strand): TwmE. predicted role: biosynthetic, additional; domain order PKS_ER
- QBC19708.1 (549 aa, + strand): TwmF. predicted role: transport

References: PMID 29343058